Targeting the Sphingosine Kinase/Sphingosine 1-Phosphate Pathway in Disease: Review of Sphingosine Kinase Inhibitors
Targeting the Sphingosine Kinase/Sphingosine 1-Phosphate Pathway in Disease: Review of Sphingosine Kinase Inhibitors. K. Alexa Orr Gandy, et al. Biochim Biophys Acta. ;1831(1):157-166. PMC3661866, F1

Phosphatidylcholine (PC), DAG (Diacylglycerol), SM Synthase (Sphingomyelin Synthase), Chol-P (phosphocholine), GCS (Glucoslyceramide Synthase). Besides Sphingosine Kinase in red, all enzyme names are in blue.

Text mining of the figure suggests these Homo sapiens genes: PC, KIF23, RBM14, KANK2, CACYBP, TP53INP1, TSACC, RBM14-RBM4
